Organism: Hyperthermus butylicus (strain DSM 5456 / JCM 9403 / PLM1-5)

Sub-pathway: 5-aminolevulinate from L-glutamyl-tRNA(Glu)
Step 1 of 2: Glutamyl-tRNA reductase, gene hemA (Hbut_0206), UniProt A2BJB7, EC 1.2.1.70
  (S)-4-amino-5-oxopentanoate + tRNA(Glu) + NADP(+) = L-glutamyl-tRNA(Glu) + NADPH + H(+) [RHEA:12344]
  Function: Catalyzes the NADPH-dependent reduction of glutamyl-tRNA(Glu) to glutamate 1-semialdehyde (GSA).
  Evidence for the pathway: by sequence model
Step 2 of 2: Glutamate-1-semialdehyde 2,1-aminomutase, gene hemL (Hbut_0837), UniProt A2BL27, EC 5.4.3.8
  (S)-4-amino-5-oxopentanoate = 5-aminolevulinate [RHEA:14265]
  Cofactors: pyridoxal 5'-phosphate
  Location: Cytoplasm
  Evidence for the pathway: by sequence model

Sub-pathway: coproporphyrinogen-III from 5-aminolevulinate
Step 2 of 4: Probable porphobilinogen deaminase, gene hemC (Hbut_0836), UniProt A2BL26, EC 2.5.1.61
  4 porphobilinogen + H2O = hydroxymethylbilane + 4 NH4(+) [RHEA:13185]
  Cofactors: dipyrromethane
  Function: Tetrapolymerization of the monopyrrole PBG into the hydroxymethylbilane pre-uroporphyrinogen in several discrete steps.
  Evidence for the pathway: by sequence model

Pathway: protoporphyrin-IX biosynthesis (porphyrin-containing compound metabolism) in Hyperthermus butylicus (strain DSM 5456 / JCM 9403 / PLM1-5).
